IGLON5 (Homo sapiens): relations recorded in Comparative Toxicogenomics Database
Gene-to-gene relations here were derived automatically, often by joining two papers through a shared chemical. They need not mean that one gene acts on the other.

IGLON5 has its expression controlled by NOG [PMID 27188386].
IGLON5 is affected by 4,4'-sulfonyldiphenol [PMID 31601247]; S-(1,2-dichlorovinyl)-L-cysteine [PMID 35811015]; acrylamide [PMID 32763439]; all-trans-retinoic acid [PMID 21934132]; aristolochic acid A [PMID 33212167]; benzo[a]pyrene [PMID 27901495]; dorsomorphin [PMID 27188386]; lipopolysaccharide [PMID 35811015]; methylmercury chloride [PMID 28001369]; phenylmercury acetate [PMID 26272509, 27188386]; thimerosal [PMID 27188386]; triclosan [PMID 30510588]; valproic acid [PMID 19101580, 25979313]; vorinostat [PMID 27188386].